Pro-Inflammatory Cytokine Activation of NFKB in Synovial Fibroblasts
Inhibition of MMPs and ADAM/ADAMTS. Charles J. Malemud. Biochem Pharmacol. ;165:33-40. PMC6557692, F1

shows that pro-inflammatory cytokines (e.g. TNF-α) activates the NF-κB complex (IκB/ReLa/p50). The activation of the NF-κB complex can cause an enhancement of MMP gene expression []. However, as noted, TNF-α/TNFR does not alter ADAMTS activity []. Other factors such as Fas Ligand (FasL) produced by macrophages can lead to apoptosis through pro-caspase activation []. Growth factors can also activate the PI3K/AKT1/mTor pathway and “cross-talk” with the TNF-α/TNFR pathway []. This, and other evidence suggests a complex network of interacting ligand/receptor activities that modulates downstream synovial fibroblast pathways associated with inflammatory arthritis []. was previously published: C. J. Malemud. Intracellular signaling pathways in rheumatoid arthritis. J Clin Cell Immunol-Open Access 4 (2013) 160. DOI: 10.4172/2155-9899.1000160

Possible Homo sapiens genes, matched automatically to the figure's text: TNF, FADD, RELA, XIAP
